MNXR151804: Haloacetate halidohydrolase

Reaction: glycolate + Halide = Haloacetate + H2O
Not balanced or not checked.
Compounds:
- glycolate (MNXM222; chebi:29805), C2H3O3, charge -1, SMILES O=C([O-])CO
- Halide (MNXM727919; seedM:cpd11684), *, charge 0, SMILES [*]
- Haloacetate (MNXM729301; seedM:cpd01248), C2H3O2*, charge 0, SMILES [*]CC(=O)O
- H2O (WATER; mnx:WATER), H2O, charge 0, SMILES [H]O[H]
EC numbers: 3.8.1.3 (haloacetate dehalogenase)

The same reaction in each source database:
- ModelSEED rxn06154 (Haloacetate halidohydrolase; R02336): H2O + Haloacetate = H+ + Glycolate + Halide
